Ddx39: innate immunity interactions
Curated in InnateDB. Organism: Mus musculus.

- Eed interacts with Ddx39 (physical association). coimmunoprecipitation, stem cell, embryo, PMID 24457600; affinity chromatography technology, PMID 24457600